NOD1
Organism: Homo sapiens
Protein name: Nucleotide-binding oligomerization domain-containing protein 1

Ligands in cell-cell communication lists:
1. Citric acid: listed by MetaLinksDB; metabolite binding; score 800
2. Polyethylene glycol: listed by MetaLinksDB; metabolite binding; score 563